MNXR110456: daunorubicin,NADPH:oxygen oxidoreductase (hydroxylating)

Reaction: H(+) (MNXM1) + daunorubicin (MNXM734767) + O2 (MNXM735438) + NADPH (MNXM738702) = NADP(+) (MNXM5) + doxorubicin (MNXM735003) + H2O (WATER)
Mass and charge balanced.
Compounds:
- H(+) (MNXM1; mnx:PROTON), H, charge 1, SMILES [H+]
- daunorubicin (MNXM734767; chebi:64677), C27H30NO10, charge 1, SMILES COC1=C2C(=O)C3=C(O)C4=C(C[C@@](O)(C(C)=O)C[C@@H]4O[C@H]4C[C@H]([NH3+])[C@H](O)[C@H](C)O4)C(O)=C3C(=O)C2=CC=C1
- O2 (MNXM735438; chebi:15379), O2, charge 0, SMILES O=O
- NADPH (MNXM738702; chebi:57783), C21H26N7O17P3, charge -4, SMILES NC(=O)C1=CN([C@@H]2O[C@H](COP(=O)([O-])OP(=O)([O-])OC[C@H]3O[C@@H](N4C=NC5=C4N=CN=C5N)[C@H](OP(=O)([O-])[O-])[C@@H]3O)[C@@H](O)[C@H]2O)C=CC1
- NADP(+) (MNXM5; chebi:58349), C21H25N7O17P3, charge -3, SMILES NC(=O)C1=CC=C[N+]([C@@H]2O[C@H](COP(=O)([O-])OP(=O)([O-])OC[C@H]3O[C@@H](N4C=NC5=C4N=CN=C5N)[C@H](OP(=O)([O-])[O-])[C@@H]3O)[C@@H](O)[C@H]2O)=C1
- doxorubicin (MNXM735003; chebi:64816), C27H30NO11, charge 1, SMILES COC1=C2C(=O)C3=C(O)C4=C(C[C@@](O)(C(=O)CO)C[C@@H]4O[C@H]4C[C@H]([NH3+])[C@H](O)[C@H](C)O4)C(O)=C3C(=O)C2=CC=C1
- H2O (WATER; mnx:WATER), H2O, charge 0, SMILES [H]O[H]
EC numbers: 1.14.13.181 (13-deoxydaunorubicin hydroxylase)

The same reaction in each source database:
- KEGG R06690 (daunorubicin,NADPH:oxygen oxidoreductase (hydroxylating)): Daunorubicin + NADPH + H+ + Oxygen <=> Doxorubicin + NADP+ + H2O
- MetaCyc RXN-14855: daunorubicin + NADPH + H+ + dioxygen => doxorubicin + NADP+ + H2O
- Rhea 15717: daunorubicin + NADPH + O2 + H(+) = doxorubicin + NADP(+) + H2O
- ModelSEED rxn39755 (daunorubicin,NADPH:oxygen oxidoreductase (hydroxylating)): NADPH + O2 + H+ + Daunomycin = H2O + NADP + Adriamycin
